Organism: Homo sapiens

Steps in order:

Step 1. ATP binds P2RX7 in P2RX7 trimer:PANX1 heptamer
Inputs: 3 ATP [extracellular region] + P2RX7 trimer:PANX1 heptamer [plasma membrane]
Outputs: ATP:P2X7 oligomer:PANX1 heptamer [plasma membrane]
The P2RX7 (P2X7, P2Z) trimer binds ATP, which gates its cation channel activity (Klapperstück et al. 2001, and inferred from the rat homologue in Surprenant et al. 1996). Indirect evidence supports a model of two types of binding sites possessing different affinities (Klapperstück et al. 2001). In mouse osteocytes, the P2rx7 trimer is located at the plasma membrane in a complex with the Pannexin1 (Panx1) heptamer, a channel that transports larger anions such as ATP (Seref-Ferlengez et al. 2016).
Where:
  P2RX7 trimer:PANX1 heptamer = complex of P2RX7 trimer, PANX1 heptamer
  P2RX7 trimer = complex of 3 P2RX7
  PANX1 heptamer = complex of 7 PANX1
  ATP:P2X7 oligomer:PANX1 heptamer = complex of ATP:P2X7 oligomer, PANX1 heptamer
  ATP:P2X7 oligomer = complex of 3 ATP:P2X7
  ATP:P2X7 = complex of ATP, P2RX7
References, PMID: 8614837, 11432989, 27159053
Follows, from another pathway: Pannexin-1 (PANX1) channel transports ATP from the cytosol to the extracellular region
Leads to: step 2, step 11

Step 2. P2RX7 in ATP:P2RX7:PANX1 transports cations from the extracellular region to the cytosol
Inputs: Ca2+ [extracellular region] + Na+ [extracellular region]
Outputs: Ca2+ [cytosol] + Na+ [cytosol]
Catalysed by: ATP:P2X7 oligomer:PANX1 heptamer [plasma membrane], extracellularly ATP-gated monoatomic cation channel activity (active unit: P2RX7 trimer)
ATP activates the P2RX7 (P2X7, P2Z) trimer to passively transport cations, notably calcium (Wiley et al. 1993, Humphreys et al. 1998, Wiley et al. 1998, Riedel et al. 2007, and inferred from the rat homologue, reviewed in Volonté et al. 2012, Di Virgilio et al. 2018). Calcium and sodium ions follow their concentration gradients from the extracellular region to the cytosol. In mouse osteocytes, P2rx7 is located at the plasma membrane in a complex with the Pannexin1 (Panx1) anion channel (Seref-Ferlengez et al. 2016).
References, PMID: 9038151, 17483156, 9658186, 7688203, 27159053, 9814970, 22963440, 29439897
Leads to: step 11, step 5

Step 3. PIEZO1 trimer passively transports cations across the plasma membrane according to their electrochemical gradients
Inputs: Ca2+ [extracellular region] + Na+ [extracellular region] + K+ [cytosol]
Outputs: Ca2+ [cytosol] + K+ [extracellular region] + Na+ [cytosol]
Catalysed by: PIEZO1 trimer [plasma membrane], mechanosensitive monoatomic cation channel activity
PIEZO1 is a non-selective cation channel that passively transports Ca2+, K+, Mg2+, and Na+ ions across the plasma membrane in response to mechanical force applied to the membrane (Albuisson et al. 2013, Andolfo et al. 2013, and inferred from the mouse homolog). In resting, polarized cells, opening of PIEZO1 channels initiates an influx of Ca2+ and Na+ ions and an efflux of K+ ions. PIEZO1 forms trimers with a central channel and three blades that protrude in the plane of the membrane (inferred from the mouse homolog). The PIEZO1 trimer is not flat in the plane of the membrane, but rather forms a dome (inferred from the mouse homolog). Application of force to the membrane opens the central channel of the PIEZO1 trimer, likely through lateral tension on the membrane that deforms the PIEZO1 dome (inferred from the mouse homolog). In mouse osteocytes, Piezo1 is colocalized with Gja1 (Connexin 43) at the plasma membrane and the colocalization increases as Piezo1 is stimulated by force (Zeng et al. 2022).
Where:
  PIEZO1 trimer = complex of 3 PIEZO1
References, PMID: 23695678, 36457052, 23479567
Leads to: step 11, step 4, step 5
Leads on, in another pathway, to: Pannexin-1 (PANX1) channel transports ATP from the cytosol to the extracellular region; PTPN1 (PTP1B) dephosphorylates tyrosine-24 of ANXA2 (Annexin-2); Secretion of ADM (Adrenomedullin); Phosphorylation of PDPK1 on serine-241; Ca2+ activates Calpain2 (m-Calpain); MMP14 translocates from the Golgi membrane to the plasma membrane; Calcium binds calmodulin; p-S26-ANXA2 binds integrin alpha5:beta1 at the plasma membrane

Step 4. CaV3.2 (CACNA1H:CACNA2D1:CACNB1,2,3:CACNG7) transports calcium from the extracellular region to the cytosol
Inputs: Ca2+ [extracellular region]
Outputs: Ca2+ [cytosol]
Catalysed by: CaV2:Perlecan [plasma membrane], voltage-gated calcium channel activity (active unit: CACNA1H)
CACNA2D1, the regulatory subunit of voltage-gated calcium channels (VGCCs), normally associates with L-type VGCCs, however, in osteocytes CACNA2D1 associates with the T-type VGCC CACNA1H (CaV3.2) and is required for the opening of CACNA1H in response to membrane stretch (inferred from mouse homologs). CACNA2D1 also directly interacts with perlecan (heparan sulfated HSPG2) (inferred from mouse homologs), a component of the extracellular matrix with size and elesticity that are suitable for tethering in the lacunar canalicular system (Wijeratne et al. 2016). Mechanical force on perlecan thus appears to regulate the calcium permeability of the CaV3.2 channels.
The opening of CACNA1H channels is required for the release of ATP by osteocytes in response to membrane stretch (inferred from mouse cells). Loss of CACNA2D1 causes loss of skeletal strength in males and females and loss of response to skeletal loading in males (inferred from mice).
Where:
  CaV2:Perlecan = complex of Heparan sulfate-HSPG2, CACNA1H:CACNA2D1:CACNB1,2,3:CACNG7
  Heparan sulfate-HSPG2: with heparan sulfate D-glucuronosyl-D-galactosyl-D-galactosyl-D-xylosyl-L-serine
  CACNA1H:CACNA2D1:CACNB1,2,3:CACNG7 = complex of CACNA1H, CACNG7, CACNA2D1a:CACNA2D1d, CACNB1,2,3
  CACNA2D1a:CACNA2D1d = complex of CACNA2D1(957-1103) {L-cystine (cross-link) at 1059}, CACNA2D1(25-956) {L-cystine (cross-link) at 404}
  CACNB1,2,3 = any of CACNB1, CACNB2, CACNB3
References, PMID: 26546708
Leads to: step 11, step 5

Step 5. Activation of AKT1 by shear stress in osteocytes
Inputs: AKT1:PIP3 [plasma membrane]
Outputs: p-T308,S473-AKT1 [cytosol]
Activators (+): Ca2+ [cytosol] | ITGAV:ITGB3:SPP1 [plasma membrane]
In response to mechanical loading, the integrin alphaVbeta3 (ITGAV:ITGB3) complex located in the dendritic plasma membrane of osteocytes positively regulates activation (phosphorylation) of AKT1 via phosphatidylinositol 3-kinase (PI3K) and, presumably, its product phosphatidylinositol-3,4,5-trisphosphate (PIP3) (inferred from mouse homologs).
Integrin alphaVbeta3 binds osteopontin of the extracellular matrix (inferred from chicken homologs in Ross et al. 1993) in a punctate pattern along the osteocyte dendrite (inferred from mouse cells in McNamara et al. 2009). Electrical signaling is only observed at these punctate sites of attachment (inferred from mouse MLO-Y4 osteocyte-like cells in Wu et al. 2011) therefore connections between integrins and the extracellular matrix appear to be required for integrin signaling.
AKT1 is phosphorylated on both tyrosine-308 and serine-473 (inferred from mouse homologs). Osteocytes predominantly contain AKT1 and very little AKT2 or AKT3 (inferred from mice in Batra et al. 2014, reviewed in Mao et al. 2023).
Where:
  AKT1:PIP3 = complex of PIP3, AKT1
  PIP3 = 1-phosphatidyl-1D-myo-inositol 3,4,5-trisphosphate(7-)
  p-T308,S473-AKT1: with O-phospho-L-threonine at 308, O-phospho-L-serine at 473
  ITGAV:ITGB3:SPP1 = complex of SPP1, Integrin alphaVbeta3
  Integrin alphaVbeta3 = complex of ITGB3, ITGAV(31-1048)
References, PMID: 24563481, 21511259, 19248169, 37037822
Leads to: step 6, step 7

Step 6. p-T308,S473-AKT1 phosphorylates ITGA5 (Integrin alpha5) in ITGA5:ITGB1 (Integrin alpha5:Integrin beta1)
Inputs: ITGA5:ITGB1 [plasma membrane] + ATP [cytosol]
Outputs: p-S-ITGA5:ITGB1 [plasma membrane] + ADP [cytosol]
Catalysed by: p-T308,S473-AKT1 [cytosol], protein serine/threonine kinase activity (EC 2.7.11.-)
AKT1 phosphorylated on threonine-308 and serine-475 phosphorylates integrin alpha5 (ITGA5) on an unknown residue (inferred from mouse homologs). In mouse osteocytes, Itga5 is located in a complex with integrin beta1 (Itgb1) in the plasma membrane (Batra et al. 2012).
Where:
  ITGA5:ITGB1 = complex of ITGB1, ITGA5
  p-S-ITGA5:ITGB1 = complex of ITGB1, p-S-ITGA5
  p-S-ITGA5: with O-phospho-L-serine
References, PMID: 22331870
Leads to: step 8

Step 7. p-T308,S473-AKT1 (phospho-PKB) phosphorylates GJA1 (Connexin-43)
Inputs: Connexin 43 hemi-channel [plasma membrane] + 7 ATP [cytosol]
Outputs: p-S373-GJA1 hemichannel [plasma membrane] + 7 ADP [cytosol]
Catalysed by: p-T308,S473-AKT1 [cytosol], protein serine/threonine kinase activity (EC 2.7.11.-)
AKT1 is phosphorylated in osteocytes in response to mechanical loading and directly phosphorylates Connexin43 (Cx43, GJA1) on serine-373 and integrin alpha5 (ITGA5) on an unknown residue (inferred from mouse homologs). Phosphorylation of the hexameric GJA1 hemichannel enhances its interaction with ITGA5 and also enhances the opening of its pore, resulting in an efflux of prostaglandin E2 (PGE2) and ATP (inferred from mouse homologs).
Where:
  Connexin 43 hemi-channel = complex of 6 GJA1
  p-S373-GJA1 hemichannel = complex of 6 p-S373-GJA1
  p-S373-GJA1: with O-phospho-L-serine at 373
Leads to: step 8

Step 8. p-S-ITGA5:ITGB1 binds p-S373-GJA1
Inputs: p-S373-GJA1 hemichannel + p-S-ITGA5:ITGB1
Outputs: p-S373-GJA1:p-S-ITGA5:ITGB1
Location: plasma membrane
Phosphorylation of integrin alpha5 (ITGA5) and Connexin 43 (Cx43, GJA1) by AKT1 enhances their mutual association and the enhances the opening of the GJA1 hemichannel (inferred from mouse homologs). Mechanical stimulus activates the fibronectin-binding activity of integrin alpha5:integrin beta1 (ITGA5:ITGB1), though interaction of ITGA5:ITGB1 with extracellular fibronectin is not required for opening of GJA1 hemichannels (inferred from mouse homologs).
Where:
  p-S373-GJA1:p-S-ITGA5:ITGB1 = complex of p-S373-GJA1 hemichannel, p-S-ITGA5:ITGB1
Leads to: step 9, step 10

Step 9. p-S373-GJA1:p-S-ITGA5:ITGB1 (p-S373-Connexin-43:p-S-Integrin alpha5:Integrin beta1) transports prostaglandin E2 (PGE2) from the cytosol to the extracellular region
Inputs: PGE2 [cytosol]
Outputs: PGE2 [extracellular region]
Catalysed by: p-S373-GJA1:p-S-ITGA5:ITGB1 [plasma membrane], channel activity (active unit: GJA1)
Mechanical strain on osteocytes causes the osteocytes to release prostaglandin E2 (PGE2) (inferred from mouse cells) and this release is at least partly due to opening of Connexin 43 (Cx43, GJA1) hemichannels, as downregulation of Gja1 expression (Cherian et al. 2005) or blockage of Gja1 hemichannels (Siller-Jackson et al. 2008) in mouse osteocytes causes a decrease in PGE2 release. The opening of the Gja1 hemichannels in the cell bodies of mouse osteocytes is due to phosphorylation of Gja1 on serine-373 by Akt1 (Batra et al. 2014), which is activated by mechanosensors in the dendrites of the osteocytes (reviewed in Zhao et al. 2023). Additional mechanisms of PGE2 release may exist, as knockout of Gja1 in mouse osteocytes did not abolish PGE2 release (Thi et al. 2012).
Estimates of the pore size of GJA1 channels raises the question of whether they are capable of transporting PGE2, therefore the effect of GJA1 on PGE2 transport may be indirect (reviewed in Zhao et al. 2023).
Where:
  PGE2 = prostaglandin E2(1-)
References, PMID: 15843434, 24563481, 37123401, 22797941, 22331870

Step 10. p-S373-GJA1:p-S-ITGA5:ITGB1 (p-S373-Connexin-43:p-S-Integrin alpha5:Integrin beta1) transports ATP from the cytosol to the extracellular region
Inputs: ATP [cytosol]
Outputs: ATP [extracellular region]
Catalysed by: p-S373-GJA1:p-S-ITGA5:ITGB1 [plasma membrane], channel activity (active unit: GJA1)
Efflux of ATP occurs through open Connexin 43 (Cx43, GJA1) hemichannels (inferred from the rat homolog). Oscillating fluid flow causes anion channels of osteocytes to open and release ATP (inferred from mouse osteocytes). In mouse osteocytes, Gja1 hemichannels are at least partly responsible for the efflux of ATP, as reduced expression of Gja1 abrogates release of ATP (Genetos et al. 2007).
References, PMID: 17301958

Step 11. Pannexin1 (PANX1) channel in a complex with P2RX7 transports ATP from the cytosol to the extracellular region
Inputs: ATP [cytosol]
Outputs: ATP [extracellular region]
Catalysed by: P2RX7:PANX1,ATP:P2RX7:PANX1 [plasma membrane], channel activity (active unit: PANX1 heptamer)
Activators (+): Ca2+ [cytosol]
The homoheptameric PANX1 (Pannexin-1) channel (Ruan et al. 2020, Zhang et al. 2021, Kuzuya et al. 2022) transports ATP from the cytosol to the extracellular region in response to mechanical stimuli such as membrane stretching (Bao et al. 2004, Wang et al. 2016). In osteocytes, PANX1 channels are activated by elevated cytosolic calcium (Locovei et al. 2006) and directly interact with the ATP-gated cation channel P2RX7, which imports calcium (Locovei et al. 2006), therefore P2RX7 and PANX1 may constitute a positive feedback loop.
Where:
  P2RX7:PANX1,ATP:P2RX7:PANX1 = any of ATP:P2X7 oligomer:PANX1 heptamer, P2RX7 trimer:PANX1 heptamer
References, PMID: 15304325, 35133866, 27797339, 16364313, 33947837, 32494015

Genes (17): AKT1, CACNA1H, CACNA2D1, CACNB1, CACNB2, CACNB3, CACNG7, GJA1, HSPG2, ITGA5, ITGAV, ITGB1, ITGB3, P2RX7, PANX1, PIEZO1, SPP1

Name of the pathway: Mechanical load activates signaling by PIEZO1 and integrins in osteocytes
Reactome R-HSA-9856532; GO: cellular response to mechanical stimulus (GO:0071260)

Parent pathway: Cellular responses to mechanical stimuli

Osteocytes are mechanosensory cells in mineralized bone that have dendrites extending through lacunae (parallel with collagen fibers) and canaliculi (perpendicular to collagen fibers) to make contact with other osteocytes and with osteoblasts on the bone surface (reviewed in Moriishi and Komori 2022). Fluid flow and pressure in the lacunae and canaliculi are sensed by the dendrites and communicated to the cell body (inferred from mouse osteocytes in Burra et al. 2010), resulting in secretion of anabolic factors such as prostaglandin E2 (PGE2) that act to strengthen the bone (Siller-Jackson et al. 2008, Riquelme et al. 2021, reviewed in Zhao et al. 2023).
Mechanosensitive PIEZO1 channels are opened by membrane stretch and transport calcium and sodium ions along their concentration gradients into the osteocyte. T-type voltage-sensitive calcium channels (CaV2 channles) open secondarily and augment the calcium influx. Cytosolic calcium activates Pannexin-1 (PANX1) channels, which transport ATP from the cytosol to the extracellular region. Extracellular ATP binds P2RX7 (P2X7) receptors located in a complex with PANX1. P2RX7 then transports cations including calcium into the cell and may act in an autocrine and paracrine manner to propagate waves of calcium influx.
Integrin alphaV:beta3 (ITGAV:ITGB3) located in the plasma membrane of dendrites binds the extracellular matrix of the lacunar or canicular wall. Fluid flow activates ITGAV:ITGB3 to phosphorylate AKT1 via a PI3K-dependent mechanism (Riquelme et al. 2021). Phospho-AKT1 then phosphorylates integrin alpha5 (ITGA5) and Connexin43 (GJA1) located in a complex in the plasma membrane of the cell body. Phospho-GJA1 transports ATP (Kang et al. 2008) and PGE2 from the cytosol to the extracellular region (reviewed in Zhao et al. 2023).
CaV3.2 voltage-sensitive calcium channels also directly interact with the extracellular proteoglycan perlecan (PLN, PLC, HSPG2) and the alpha2delta1 subunit of the CaV3.2 complex (Reyes Fernandez et al. 2022). Physical force on perlecan may thus affect calcium transport by the CaV3.2 channels.
References, PMID: 18676366, 35265628, 35457191, 18448647, 35163442, 36551284, 33531460, 37123401, 32050469, 38390363, 20643964